Causal activity model. Organism: Saccharomyces cerevisiae S288C.

1. CDP-diacylglycerol-inositol 3-phosphatidyltransferase activity, enabled by PIS1 [automatically integrated combinatorial, direct assay, mutant phenotype: GO_REF:0000123, PMID 3005284, PMID 6088233]
   myo-inositol + CDP-diacylglycerol => hydron + 1-phosphatidyl-1D-myo-inositol + cytidine 5'-monophosphate(2-) [GO_REF:0000123]
   occurs in: cytosol [GO_REF:0000123]
   part of: phosphatidylinositol biosynthetic process [GO_REF:0000123]

Gene products: PIS1

Model: phosphatidylinositol biosynthesis